WNT3 hypomethylation counteracts low activity of the Wnt signaling pathway in the placenta of preeclampsia
WNT3 hypomethylation counteracts low activity of the Wnt signaling pathway in the placenta of preeclampsia. Linlin Zhang, et al. Cell Mol Life Sci. 2021;78(21-22):6995-7008. PMC8558176, F1

The canonical Wnt/β-catenin pathway. A Without Wnt ligand, β-catenin in the cytoplasm is phosphorylated and then degraded by ubiquitination. B With Wnt ligand, phosphorylated GSK3β and β-catenin increase in the cytoplasm, and the latter enters the nucleus to regulate gene expression. LRP lipoprotein receptor-related protein, Dvl disheveled, APC adenomatous polyposis coli, GSK3β glycogen synthase kinase 3β, CK1 casein kinase 1, TCT/LEF T-cell factor/lymphocyte enhancer binding factor

Possible Homo sapiens genes, matched automatically to the figure's text: GSK3B, APC, LRP6, LRP5, CTNNB1
